# AT3G11325, phospholipid/glycerol acyltransferase family protein (Arabidopsis thaliana)

Lipid-related gene in the LIPID MAPS Proteome Database (LMP010894). Gene ID 820305. UniProt F4J690.

GO function: transferase activity, transferring acyl groups (IEA)